Ortholog: fluorothreonine transaldolase
KEGG ortholog K18847
EC: 2.2.1.8

## Functional classification
- KEGG Orthology (KO) > Not Included in Pathway or Brite > Unclassified: metabolism > Enzymes with EC numbers
- Enzymes > 2. Transferases > 2.2  Transferring aldehyde or ketonic groups > 2.2.1  Transketolases and transaldolases > 2.2.1.8  fluorothreonine transaldolase

## Cross-references
- COG: COG0235
- GO: 0033806

## References
- Deng H et al. In vitro reconstituted biotransformation of 4-fluorothreonine from fluoride ion: application of the fluorinase. Chem Biol 15:1268-76 (2008) PMID:19101471
